Ligand: STOMAGEN
Organism: Arabidopsis thaliana

Receptors in cell-cell communication lists:
- BASL (Protein BREAKING OF ASYMMETRY IN THE STOMATAL LINEAGE): listed by PlantPhoneDB; from STRING
- ERECTA (LRR receptor-like serine/threonine-protein kinase ERECTA): listed by PlantPhoneDB; from literature
- ERL1 (LRR receptor-like serine/threonine-protein kinase ERL1): listed by PlantPhoneDB; from STRING
- ERL2 (LRR receptor-like serine/threonine-protein kinase ERL2): listed by PlantPhoneDB; from STRING
- HT1 (Serine/threonine/tyrosine-protein kinase HT1): listed by PlantPhoneDB; from STRING
- TMM (Protein TOO MANY MOUTHS): listed by PlantPhoneDB; from STRING